Organism: Bacillus subtilis 168
Source: SubtiWiki functional category

Genes and their functions:
- ptsH (BSU_13900): PTS-dependent sugar transport and carbon catabolite repression
   product: histidine-containing phosphocarrier protein HPr of the PTS
   EC: 2.7.11.-
   modification: transient phosphorylation by Enzyme I of the PTS on His-15; regulatory phosphorylation on Ser-46 by hprK [PMID 2507315]; an extensive study on in vivo HPr phosphorylation can be found in Singh et al. (2008) [PMID 18757537]; weak phosphorylation on Ser-12 [PMID 17218307]; in vitro phosphorylated by prkC on Ser-12 [PMID 20389117]
- ptsI (BSU_13910): PTS-dependent sugar transport
   product: phosphotransferase system (PTS) enzyme I
   EC: 2.7.3.9
   reaction: L-histidyl-[protein] + phosphoenolpyruvate => N-phospho-L-histidyl-[protein] + pyruvate (according to UniProt); PEP-dependent autophosphorylation on His-189, transfer of the phosphoryl group to HPr]] (His-15)
   cofactors: Magnesium
   modification: transient autophosphorylation on His-189; in vivo also phosphorylated on Ser-34 or Ser-36 [PMID 17218307]
   localization: cytoplasm, even distribution [PMID 23475962]

This is the category General PTS proteins

Parent categories: Cellular processes > Transporters > Phosphotransferase system
